Organism: Homo sapiens

Receptors in cell-cell communication lists:
CCR 1/5: listed by Kirouac 2010

Ligand: CCL3 (MIP-1alpha)